# NrdR regulon

Organism: Rhodospirillum centenum SW
Source: RegPrecise 3
Regulator type: Transcription factor
Regulation mode: repressor
Size: 3 genes in 3 operons
Method: comparative genomics reconstruction; positions are relative to the first gene's start codon

Regulated operons:
- nrdA. Site: CCTCTAGATGTGGTGG at -76 (score 5). Genes: nrdA (RC1_3477): Ribonucleotide reductase of class Ia (aerobic), alpha subunit (EC 1.17.4.1).
- nrdB. Site: CCCCTAGATATAGTGT at -23 (score 5.1). Genes: nrdB (RC1_3496): Ribonucleotide reductase of class Ia (aerobic), beta subunit (EC 1.17.4.1).
- nrdJ. Sites: ACCCTATAAGCGGTGT at -175 (score 3.7); CCACAAAATCTCGTTG at -143 (score 4.4); GCACGAGAACTCGTGG at -125 (score 3.8); ACACAGCATCTTGGGG at -93 (score 4.7). Genes: nrdJ (RC1_0921): Ribonucleotide reductase of class II (coenzyme B12-dependent) (EC 1.17.4.1).

Biological process: Deoxyribonucleotide biosynthesis
Effector: Deoxyribonucleotides
Regulator family: NrdR
Regulator locus tag: RC1_1341
Regulog: NrdR - Rhodospirillales
